Citric Acid Cycle in Shigella flexneri 2a str. 2457T
Subsystem of iS_1188, a genome-scale metabolic model of Shigella flexneri 2a str. 2457T. It holds 14 reactions and 21 genes.

1. Fumarase (FUM), EC 4.2.1.2
   Fumarate + H2O <=> L-Malate  (cytosol)
   Genes: fumA or fumC

2. Malate dehydrogenase (MDH), EC 1.1.1.37, 1.1.1.299
   L-Malate + NAD+ <=> H+ + NADH + Oxaloacetate  (cytosol)
   Genes: mdh

3. Citrate synthase (CS), EC 2.3.3.16, 2.3.3.1, 2.3.3.3
   Acetyl-CoA + H2O + Oxaloacetate => Citrate + CoA + H+  (cytosol)
   Genes: gltA

4. Aconitase (half-reaction A, Citrate hydro-lyase) (ACONTa), EC 4.2.1.3
   Citrate <=> Cis-Aconitate + H2O  (cytosol)
   Genes: acnB or acnA

5. Aconitase (half-reaction B, Isocitrate hydro-lyase) (ACONTb), EC 4.2.1.3
   Cis-Aconitate + H2O <=> Isocitrate  (cytosol)
   Genes: acnB or acnA

6. Isocitrate dehydrogenase (NADP) (ICDHyr), EC 1.1.1.42
   Isocitrate + NADP+ <=> 2-Oxoglutarate + CO2 + NADPH  (cytosol)
   Genes: icdA

7. 2-Oxogluterate dehydrogenase (AKGDH), EC 1.2.1.52, 2.3.1.61, 1.8.1.4, 1.2.4.2
   2-Oxoglutarate + CoA + NAD+ => CO2 + NADH + Succinyl-CoA  (cytosol)
   Genes: lpdA and sucA and sucB

8. Succinyl-CoA synthetase (ADP-forming) (SUCOAS), EC 6.2.1.5
   ATP + CoA + Succinate <=> ADP + Phosphate + Succinyl-CoA  (cytosol)
   Genes: sucC and sucD

9. Citrate lyase (CITL), EC 4.1.3.6
   Citrate => Acetate + Oxaloacetate  (cytosol)
   Genes: (citF and citE and citD) and ybdU

10. Malate oxidase (MOX), EC 1.1.5.4
   L-Malate + O2 <=> Hydrogen peroxide + Oxaloacetate  (cytosol)

11. Malate dehydrogenase (ubiquinone 8 as acceptor) (MDH2)
   L-Malate + Ubiquinone-8 => Oxaloacetate + Ubiquinol-8  (cytosol)
   Genes: mqo

12. Malate dehydrogenase (menaquinone 8 as acceptor) (MDH3)
   L-Malate + Menaquinone 8 => Menaquinol 8 + Oxaloacetate  (cytosol)
   Genes: mqo

13. Fumarate reductase (FRD2)
   Fumarate + Menaquinol 8 => Menaquinone 8 + Succinate  (cytosol)
   Genes: frdD and frdC and frdB and frdA

14. Fumarate reductase (FRD3), EC 1.3.99.1
   2-Demethylmenaquinol 8 + Fumarate => 2-Demethylmenaquinone 8 + Succinate  (cytosol)
   Genes: frdD and frdC and frdB and frdA